Pathway figure: Gene Expression Patterns during Light and Dark Infection of Prochlorococcus by Cyanophage
Paper: Gene Expression Patterns during Light and Dark Infection of Prochlorococcus by Cyanophage. Luke R. Thompson, et al. PLoS One. 2016;11(10):e0165375. PMC5082946, F4

Caption: In the dark (not pictured), PET and phage replication are stunted because the cell is not receiving light energy. In the light, however, energy (hν) excites electrons in water to travel through the photosynthetic electron chain, with the terminal electron acceptor being NADP+ via ferredoxin–NADP+ reductase (FNR) in uninfected cells (A) and oxygen via plastoquinol terminal oxidase (PTOX) or cytochrome c oxidase (COX) in infected cells (B). Under phage infection, host FNR transcripts are diminished, and therefore the proposed terminal electron acceptor is not NADP+. Rather, cyclic electron flow goes through NAD(P)H dehydrogenase (NDH) or direct to plastoquinone, with PTOX serving as the terminal electron acceptor. Cyanophage P-HM2 genes (filled viruses) are transcribed for high-light inducible proteins (HLIPs), photosystem II (PSII), the pentose phosphate pathway (PPP), and nucleotide biosynthesis; additional cyanophage genes not in P-HM2 (unfilled viruses) exist for modules along this metabolic network. NADPH is proposed to be generated from pre-existing reduced carbon (glucose) via the PPP. Any NADPH produced by FNR would be designated for the Calvin cycle by docking of FNR with GAPDH and therefore unproductive because of Calvin cycle inhibition by phage CP12. In this model of light-driven phage infection, therefore, the main source of energy (ATP) is cyclic photosynthesis and of reducing equivalents (NADPH) is the PPP, with ATP and NADPH consumed in the production of nucleotides to replicate the phage genome. Other abbreviations: PQ/PQH2, plastoquinone/plastoquinol (oxidized/reduced); Cyt b6f, cytochrome b6f, PCox/PCred, plastocyanin (oxidized/reduced); PSI, photosystem I; Fd, ferredoxin; ATPase, F1F0-ATP synthase.
